OptFlux repository model iCY1106: Cytoplasm membrane transport
Organism: an organism that the file does not name
141 reactions and 107 genes.

1. Chitin plasma membrane transporter (tr_chitec)
   chitin [extracellular] <-> chitin [cytoplasm]

2. Urea active transporter (tr_ureaec)
   Urea [extracellular] <-> Urea [cytoplasm]
   Genes: (MA-182-21) or (MA-120-176)

3. 2-oxoglutarate transporter (tr_akgec)
   2-oxoglutarate [extracellular] <-> 2-oxoglutarate [cytoplasm]
   Genes: (MA-120-595) or (MA-323-110)

4. Acetate plasma membrane transport (tr_acec)
   acetate [extracellular] <-> acetate [cytoplasm]
   Genes: (MA-153-411) or (MA-072-100)

5. Citrate transporter (tr_citec)
   citrate [extracellular] <-> citrate [cytoplasm]
   Genes: (MA-182-165) or (MA-184-219)

6. Amino acid permease (Neutral aliphatic amino acid permease) (tr_alaec)
   L-alanine [extracellular] <-> L-alanine [cytoplasm]
   Genes: MA-156-2

7. Amino acid permease (Dicarboxylic amino acid permease) (tr_asnec)
   l-asparagine [extracellular] <-> l-asparagine [cytoplasm]
   Genes: MA-156-2

8. Amino acid permease (Dicarboxylic amino acid permease) (tr_aspec)
   l-aspartate [extracellular] <-> l-aspartate [cytoplasm]
   Genes: (MA-156-2) or (MA-182-34)

9. Amino acid permease (tr_cysec)
   l-cysteine [extracellular] <-> l-cysteine [cytoplasm]
   Genes: (MA-323-53) or (MA-156-2)

10. Neutral aliphatic amino acid permease (tr_glyec)
   glycine [extracellular] <-> glycine [cytoplasm]
   Genes: MA-156-2

11. Amino acid permease (Dicarboxylic amino acid permease) (tr_gluec)
   l-glutamate [extracellular] <-> l-glutamate [cytoplasm]
   Genes: (MA-101-184) or (MA-182-34)

12. Amino acid permease (Dicarboxylic amino acid permease) (tr_glnec)
   l-glutamine [extracellular] <-> l-glutamine [cytoplasm]
   Genes: MA-101-184

13. Amino acid permease (tr_hisec)
   l-histidine [extracellular] <-> l-histidine [cytoplasm]
   Genes: MA-156-2

14. Neutral aliphatic amino acid permease (tr_ileec)
   l-isoleucine [extracellular] <-> l-isoleucine [cytoplasm]
   Genes: MA-156-2

15. Neutral aliphatic amino acid permease (tr_leuec)
   l-leucine [extracellular] <-> l-leucine [cytoplasm]
   Genes: MA-156-2

16. Amino acid permease (tr_metec)
   L-methionine [extracellular] <-> L-methionine [cytoplasm]
   Genes: MA-156-2

17. Aromatic amino acid permease (tr_pheec)
   l-phenylalanine [extracellular] <-> l-phenylalanine [cytoplasm]
   Genes: MA-156-2

18. Amino acid permease (tr_proec)
   l-proline [extracellular] <-> l-proline [cytoplasm]
   Genes: (MA-156-2) or (MA-203-21)

19. Aromatic amino acid permease (tr_trpec)
   l-tryptophan [extracellular] <-> l-tryptophan [cytoplasm]
   Genes: MA-156-2

20. Aromatic amino acid permease (tr_tyrec)
   l-tyrosine [extracellular] <-> l-tyrosine [cytoplasm]
   Genes: (MA-156-2) or (MA-189-423)

21. Neutral aliphatic amino acid permease (tr_valec)
   l-valine [extracellular] <-> l-valine [cytoplasm]
   Genes: MA-156-2

22. Amino acid permease (tr_serec)
   l-serine [extracellular] <-> l-serine [cytoplasm]
   Genes: MA-156-2

23. Amino acid permease (tr_threc)
   l-threonine [extracellular] <-> l-threonine [cytoplasm]
   Genes: MA-156-2

24. Amino acid permease (tr_lysec)
   l-lysine [extracellular] <-> l-lysine [cytoplasm]
   Genes: (MA-156-2) or (MA-213-498) or (MA-055-282) or (MA-072-114) or (MA-153-472) or (MA-153-715) or (MA-182-275)

25. D-glucose transporter
   H+ [extracellular] + d-glucose [extracellular] -> d-glucose [cytoplasm] + H+ [cytoplasm]
   Genes: (MA-101-690) or (MA-153-417)

26. Deoxyribose transporter (tr_dorisce)
   deoxyribose [cytoplasm] <-> deoxyribose [extracellular]
   Genes: MA-297-97

27. Dicarboxylate:Pi antiporter (tr_succ/piec)
   succinate [cytoplasm] + orthophosphate [extracellular] <-> orthophosphate [cytoplasm] + succinate [extracellular]
   Genes: MA-153-359

28. Dicarboxylate:Pi antiporter (tr_mal/piec)
   (s)-malate [cytoplasm] + orthophosphate [extracellular] <-> orthophosphate [cytoplasm] + (s)-malate [extracellular]
   Genes: MA-153-359

29. Glycerol:H symporter (tr_gl/piec)
   H+ [extracellular] + glycerol [extracellular] <-> H+ [cytoplasm] + glycerol [cytoplasm]
   Genes: (MA-073-450) or (MA-210-194)

30. MFS monosaccharide transporter (tr_frue2c)
   d-fructose [extracellular] -> d-fructose [cytoplasm]
   Genes: (MA-297-97) or (MA-101-304)

31. MFS monosaccharide transporter (tr_galec)
   d-galactose [extracellular] -> d-galactose [cytoplasm]
   Genes: (MA-297-97) or (MA-101-304)

32. Amino acid permease (tr_argec)
   l-arginine [extracellular] <-> l-arginine [cytoplasm]
   Genes: (MA-156-2) or (MA-213-323) or (MA-072-114)

33. (S)-lactate transporter (tr_llacec)
   (s)-lactate [extracellular] <-> (s)-lactate [cytoplasm]

34. Ribose transporter (tr_ribcm)
   D-ribose [extracellular] -> D-ribose [cytoplasm]

35. Alcohol transporter (tr_ethec)
   ethanol [cytoplasm] <-> ethanol [extracellular]

36. Nitrate permease (tr_hno3e/c)
   nitrate [extracellular] -> nitrate [cytoplasm]

37. Starch transporter (tr_stare2c)
   starch(n) [extracellular] -> starch(n) [cytoplasm]

38. Ammonium transporter (tr_nh3e2c)
   ammonia [extracellular] <-> ammonia [cytoplasm]
   Genes: (MA-090-118) or (MA-162-10) or (MA-297-181) or (MA-162-10)

39. Melibiose transporter (tr_melie2c)
   melibiose [extracellular] -> melibiose [cytoplasm]
   Genes: MA-090-33

40. Sulfate transporter (tr_slfe2c)
   sulfate [extracellular] -> sulfate [cytoplasm]
   Genes: (MA-189-513) or (MA-162-134) or (MA-334-149) or (MA-067-70) or (MA-090-19)

41. cytoplasm phosphate carrier (tr_pi/hec)
   H+ [extracellular] + orthophosphate [extracellular] <-> H+ [cytoplasm] + orthophosphate [cytoplasm]
   Genes: MA-090-182

42. Iron transport multicopper oxidase FET3 (tr_fe2ec)
   iron(2+) [extracellular] <-> iron(2+) [cytoplasm]
   Genes: (MA-067-171) or (MA-067-107)

43. iron transporter (tr_mg2ce)
   mg icon [extracellular] <-> mg icon [cytoplasm]
   Genes: (MA-101-285) or (MA-139-209)

44. N-acetylglucosamine:H+ symporter (tr_nage2c)
   N-Acetyl-D-glucosamine [extracellular] <-> n-acetyl-d-glucosamine [cytoplasm]
   Genes: (MA-184-488) or (MA-090-3)

45. Na+/H+ Exchanger (tr_na/hec)
   H+ [cytoplasm] + sodium [extracellular] <-> H+ [extracellular] + sodium [cytoplasm]
   Genes: (MA-120-60) or (MA-072-258)

46. Na+/H+ Exchanger (tr_na/hce)
   H+ [extracellular] + sodium [cytoplasm] -> H+ [cytoplasm] + sodium [extracellular]
   Genes: (MA-072-258) or (MA-153-572)

47. K+/H+ transporter (tr_k/hec)
   H+ [cytoplasm] + potassium [extracellular] -> H+ [extracellular] + potassium [cytoplasm]
   Genes: (MA-270-10) or (MA-072-258)

48. fumarate transporter (tr_fumce)
   fumarate [cytoplasm] <-> fumarate [extracellular]
   Genes: (MA-101-184) or (MA-182-34)

49. H2O transporter (tr_h2oec)
   H2O [extracellular] <-> H2O [cytoplasm]
   Genes: (MA-101-319) or (MA-139-184) or (MA-182-309)

50. H2O transporter (tr_h2ocm)
   H2O [cytoplasm] <-> H2O [mitochondrion]
   Genes: (MA-101-319) or (MA-139-184) or (MA-182-309)

51. o2 transporter (tr_o2ec)
   oxygen [extracellular] <-> oxygen [cytoplasm]

52. o2 transporter (tr_o2cm)
   oxygen [cytoplasm] <-> oxygen [mitochondrion]

53. Vitamin H:H symporter (tr_btcm)
   H+ [mitochondrion] + Biotin? [mitochondrion] -> H+ [cytoplasm] + Biotin? [cytoplasm]

54. Vitamin H:H symporter (tr_btec)
   H+ [extracellular] + Biotin? [extracellular] <-> H+ [cytoplasm] + Biotin? [cytoplasm]

55. Sucrose transporter (tr_sucec)
   sucrose [extracellular] <-> sucrose [cytoplasm]

56. MFS monosaccharide transporter (tr_mane2c)
   d-mannose [extracellular] -> d-mannose [cytoplasm]
   Genes: MA-297-97

57. Dicarboxylate:Pi antiporter (tr_oa/piec)
   orthophosphate [cytoplasm] + oxaloacetate [extracellular] <-> oxaloacetate [cytoplasm] + orthophosphate [extracellular]
   Genes: MA-153-359

58. l-arabinose transporter (tr_larabec)
   L-arabinose [extracellular] <-> L-arabinose [cytoplasm]
   Genes: MA-297-97

59. D-glucose transporter (tr_dglce2c)
   d-glucose [extracellular] -> d-glucose [cytoplasm]
   Genes: (MA-153-707) or (MA-297-101) or (MA-101-304) or (MA-139-282) or (MA-139-283)

60. Maltose/sucrose H : symporter
   maltose [extracellular] <-> maltose [cytoplasm]
   Genes: MA-162-408

61. Myo-inositol transporter (tr_insec)
   myo-inositol [cytoplasm] <-> myo-inositol [extracellular]
   Genes: MA-297-403

62. 13glucan transporter (tr_13glucanec)
   1,3-beta-d-glucan [extracellular] <-> 1,3-beta-d-glucan [cytoplasm]

63. CO2 transporter (tr_co2ec)
   CO2 [extracellular] <-> CO2 [cytoplasm]

64. 2-Oxosuccinamate transporter (tr_2oxate)
   2-Oxosuccinamate [extracellular] <-> 2-Oxosuccinamate [cytoplasm]

65. Purine-cytosine permease (tr_adec)
   adenine [extracellular] <-> adenine [cytoplasm]
   Genes: (MA-072-133) or (MA-101-188) or (MA-297-449) or (MA-162-3) or (MA-268-140)

66. GDP-mannose importer (tr_gdpmane2c)
   gdp-mannose [extracellular] -> gdp-mannose [cytoplasm]
   Genes: MA-162-118

67. (r)-5-diphosphomevalonate transporter (tr_ppmvlec)
   (r)-5-diphosphomevalonate [cytoplasm] <-> (r)-5-diphosphomevalonate [extracellular]

68. isopentenyl diphosphate transporter (tr_ipppec)
   isopentenyl diphosphate [extracellular] <-> isopentenyl diphosphate [cytoplasm]

69. N-formylkynurenine transporter (tr_fkynmc)
   N-formylkynurenine [cytoplasm] <-> N-formylkynurenine [mitochondrion]

70. formate transporter (tr_forec)
   formate [cytoplasm] <-> formate [extracellular]

71. dihydrobiopterin transporter (tr_bh2ec)
   6,7-Dihydrobiopterin [cytoplasm] <-> Dihydrobiopterin [extracellular]

72. dihydrobiopterin transporter (tr_bh4ec)
   5,6,7,8-tetrahydrobiopterin [cytoplasm] <-> 5,6,7,8-tetrahydrobiopterin [extracellular]

73. c140 transporter (tr_c140ce)
   myristate [cytoplasm] <-> myristate [extracellular]
   Genes: (MA-072-8) or (MA-120-408) or (MA-323-33) or (MA-173-209)

74. c160 transporter (tr_c160ce)
   Palmitic acid [cytoplasm] <-> Palmitic acid [extracellular]
   Genes: (MA-072-8) or (MA-120-408) or (MA-323-33) or (MA-173-209)

75. c161 transporter (tr_c161ce)
   hexadecenoate [cytoplasm] <-> hexadecenoate [extracellular]
   Genes: (MA-072-8) or (MA-120-408) or (MA-323-33) or (MA-173-209)

76. c180 transporter (tr_c180ce)
   octadecanoate [cytoplasm] <-> octadecanoate [extracellular]
   Genes: (MA-072-8) or (MA-120-408) or (MA-323-33) or (MA-173-209)

77. c181 transporter (tr_c181ce)
   octadecenoate [cytoplasm] <-> octadecenoate [extracellular]
   Genes: (MA-072-8) or (MA-120-408) or (MA-323-33) or (MA-173-209)

78. c182 transporter (tr_c182ce)
   linoleate [cytoplasm] <-> linoleate [extracellular]
   Genes: (MA-072-8) or (MA-120-408) or (MA-323-33) or (MA-173-209)

79. c183(3) transporter (tr_c183(3)ce)
   alpha-Linolenic acid [cytoplasm] <-> alpha-Linolenic acid [extracellular]
   Genes: (MA-072-8) or (MA-120-408) or (MA-323-33) or (MA-173-209)

80. c183(6) transporter (tr_c183(6)ce)
   gamma-Linolenic acid [cytoplasm] <-> gamma-Linolenic acid [extracellular]
   Genes: (MA-072-8) or (MA-120-408) or (MA-323-33) or (MA-173-209)

81. c200 transporter (tr_c200ce)
   Icosanoic acid [cytoplasm] <-> Icosanoic acid [extracellular]
   Genes: (MA-072-8) or (MA-120-408) or (MA-323-33) or (MA-173-209)

82. c201 transporter (tr_c201ce)
   Eicosenoic acid [cytoplasm] <-> Eicosenoic acid [extracellular]
   Genes: (MA-072-8) or (MA-120-408) or (MA-323-33) or (MA-173-209)

83. c203(6) transporter (tr_c203(6)ce)
   8,11,14-Icosatrienoate [cytoplasm] <-> 8,11,14-Icosatrienoate [extracellular]
   Genes: (MA-072-8) or (MA-120-408) or (MA-323-33) or (MA-173-209)

84. c204(6) transporter (tr_c204(6)ce)
   arachidonic acid [cytoplasm] <-> arachidonic acid [extracellular]
   Genes: (MA-072-8) or (MA-120-408) or (MA-323-33) or (MA-173-209)

85. c204(6) transporter (tr_c204(3)ce)
   c204(3) [cytoplasm] <-> c204(3) [extracellular]
   Genes: (MA-072-8) or (MA-120-408) or (MA-323-33) or (MA-173-209)

86. c205(3) transporter (tr_c205(3)ce)
   Eicosapentaenoic acid [cytoplasm] <-> Eicosapentaenoic acid [extracellular]
   Genes: (MA-072-8) or (MA-120-408) or (MA-323-33) or (MA-173-209)

87. c220 transporter (tr_c220ce)
   Docosanoic acid [cytoplasm] <-> Docosanoic acid [extracellular]
   Genes: (MA-072-8) or (MA-120-408) or (MA-323-33) or (MA-173-209)

88. c240 transporter (tr_c240ce)
   c240 [cytoplasm] <-> c240 [extracellular]
   Genes: (MA-072-8) or (MA-120-408) or (MA-323-33) or (MA-173-209)

89. c225(3) transporter (tr_c225(3)ce)
   Docosapentaenoic acid [cytoplasm] <-> Docosapentaenoic acid [extracellular]
   Genes: (MA-072-8) or (MA-120-408) or (MA-323-33) or (MA-173-209)

90. c226(3) transporter (tr_c226(3)ce)
   Docosahexaenoic acid(DHA) [cytoplasm] <-> Docosahexaenoic acid(DHA) [extracellular]
   Genes: (MA-072-8) or (MA-120-408) or (MA-323-33) or (MA-173-209)

91. c245(3) transporter (tr_c245(3)ce)
   c245(3) [cytoplasm] <-> c245(3) [extracellular]
   Genes: (MA-072-8) or (MA-120-408) or (MA-323-33) or (MA-173-209)

92. c245(3) transporter (tr_c246(3)ce)
   c246(3) [cytoplasm] <-> c246(3) [extracellular]
   Genes: (MA-072-8) or (MA-120-408) or (MA-323-33) or (MA-173-209)

93. tagly transporter (tr_taglyec)
   triacylglycerol [cytoplasm] <-> triacylglycerol [extracellular]

94. tagly transporter (tr_daglyec)
   1,2-Diacyl-sn-glycerol [cytoplasm] <-> 1,2-Diacyl-sn-glycerol [extracellular]

95. tagly transporter (tr_maglyec)
   1-monoglycerides [cytoplasm] <-> 1-monoglycerides [extracellular]

96. Lactose permease (tr_lacte2c)
   lactose [extracellular] <-> lactose [cytoplasm]

97. Xylose transporter (tr_xylec)
   D-xylose [extracellular] <-> D-xylose [cytoplasm]

98. Na+-translocating F-type ATPase (tr_na/atp)
   adenosine 5'-triphosphate [cytoplasm] + H2O [cytoplasm] + sodium [cytoplasm] -> adenosine 5'-diphosphate [cytoplasm] + orthophosphate [cytoplasm] + sodium [extracellular]
   Genes: (MA-055-271) or (MA-112-246) or (MA-173-110) or (MA-326-188) or (MA-055-24)

99. V-type proton ATPase catalytic subunit A/H+-ATPase (tr_h/atp)
   adenosine 5'-triphosphate [cytoplasm] + H+ [cytoplasm] + H2O [cytoplasm] -> adenosine 5'-diphosphate [cytoplasm] + orthophosphate [cytoplasm] + H+ [extracellular]
   Genes: (MA-023-21) or (MA-055-17) or (MA-055-303) or (MA-153-117) or (MA-190-48) or (MA-334-5) or (MA-073-424)

100. Cu+-ATPase (tr_cu/atp)
   adenosine 5'-triphosphate [cytoplasm] + H2O [cytoplasm] + copper [cytoplasm] -> adenosine 5'-diphosphate [cytoplasm] + orthophosphate [cytoplasm] + copper [extracellular]
   Genes: MA-297-109

101. Lipid flippase (tr_pc/atp)
   adenosine 5'-triphosphate [cytoplasm] + H2O [cytoplasm] + phosphatidylcholine [cytoplasm] -> adenosine 5'-diphosphate [cytoplasm] + orthophosphate [cytoplasm] + phosphatidylcholine [extracellular]
   Genes: (MA-270-227) or (MA-073-181) or (MA-320-187) or (MA-073-182) or (MA-067-87)

102. Lipid flippase (tr_pa/atp)
   adenosine 5'-triphosphate [cytoplasm] + H2O [cytoplasm] + phosphatidate [cytoplasm] -> adenosine 5'-diphosphate [cytoplasm] + orthophosphate [cytoplasm] + phosphatidate [extracellular]
   Genes: (MA-270-227) or (MA-073-181) or (MA-320-187) or (MA-073-182) or (MA-067-87)

103. Lipid flippase (tr_pe/atp)
   adenosine 5'-triphosphate [cytoplasm] + H2O [cytoplasm] + phosphatidylethanolamine [cytoplasm] -> adenosine 5'-diphosphate [cytoplasm] + orthophosphate [cytoplasm] + phosphatidylethanolamine [extracellular]
   Genes: (MA-270-227) or (MA-073-181) or (MA-320-187) or (MA-073-182) or (MA-067-87)

104. Lipid flippase (tr_ps/atp)
   adenosine 5'-triphosphate [cytoplasm] + H2O [cytoplasm] + phosphatidylserine [cytoplasm] -> adenosine 5'-diphosphate [cytoplasm] + orthophosphate [cytoplasm] + phosphatidylserine [extracellular]
   Genes: (MA-270-227) or (MA-073-181) or (MA-320-187) or (MA-073-182) or (MA-067-87)

105. Lipid flippase (tr_lps/atp)
   adenosine 5'-triphosphate [cytoplasm] + H2O [cytoplasm] + x [cytoplasm] -> adenosine 5'-diphosphate [cytoplasm] + orthophosphate [cytoplasm] + x [extracellular]
   Genes: (MA-270-227) or (MA-073-181) or (MA-320-187) or (MA-073-182) or (MA-067-87)

106. Lipid flippase (tr_paa/atp)
   adenosine 5'-triphosphate [cytoplasm] + H2O [cytoplasm] + phosphatidylamine [cytoplasm] -> adenosine 5'-diphosphate [cytoplasm] + orthophosphate [cytoplasm] + phosphatidylamine [extracellular]
   Genes: (MA-270-227) or (MA-073-181) or (MA-320-187) or (MA-073-182) or (MA-067-87)

107. Lipid flippase (tr_lpc/atp)
   adenosine 5'-triphosphate [cytoplasm] + H2O [cytoplasm] + 1-acylglycerophosphocholine [cytoplasm] -> adenosine 5'-diphosphate [cytoplasm] + orthophosphate [cytoplasm] + 1-acylglycerophosphocholine [extracellular]
   Genes: (MA-270-227) or (MA-073-181) or (MA-320-187) or (MA-073-182) or (MA-067-87)

108. Multidrug resistance-associated protein 5 (tr_gshec)
   glutathione [extracellular] -> glutathione [cytoplasm]
   Genes: (MA-055-107) or (MA-090-133) or (MA-072-115)

109. mannans transporter (tr_mannanec)
   mannans [extracellular] -> Mannan [cytoplasm]

110. sulfite transporter (tr_slfiec)
   sulfite [extracellular] <-> sulfite [cytoplasm]

111. s-adenosyl-4-methylthio-2-oxobutanoate transporter (tr_samobce)
   s-adenosyl-4-methylthio-2-oxobutanoate [cytoplasm] <-> s-adenosyl-4-methylthio-2-oxobutanoate [extracellular]

112. Bis(4-hydroxyphenyl)methane transporter (tr_bmteec)
   Bis(4-hydroxyphenyl)methane [extracellular] -> Bis(4-hydroxyphenyl)methane [cytoplasm]

113. sulfur transporter (tr_sec)
   sulfur [extracellular] <-> sulfur [cytoplasm]

114. nicotinamide d-ribonucleotide transporter (tr_nmnce)
   nicotinamide d-ribonucleotide [extracellular] <-> nicotinamide d-ribonucleotide [cytoplasm]
   Genes: MA-120-171

115. Phosphoenolpyruvate transporter (tr_pepec)
   H+ [cytoplasm] + phosphoenolpyruvate [cytoplasm] <-> H+ [extracellular] + phosphoenolpyruvate [extracellular]

116. 6-Phospho-D-gluconate transport in/out via proton symport (tr_d6pgcec)
   H+ [cytoplasm] + 6-phospho-d-gluconate [cytoplasm] <-> H+ [extracellular] + 6-phospho-d-gluconate [extracellular]

117. l-histidinol phosphate transporter (tr_hisolpec)
   l-histidinol phosphate [extracellular] <-> l-histidinol phosphate [cytoplasm]

118. l-histidinol transporter (tr_hisolec)
   l-histidinol [extracellular] <-> l-histidinol [cytoplasm]

119. 6-Thiourate transporter (tr_6thate[c])
   6-Thiourate [cytoplasm] -> 6-Thiourate [extracellular]

120. Coumarin transporter (tr_cornce)
   Coumarin [cytoplasm] -> Coumarin [extracellular]

121. Coproporphyrin I transporter (tr_cprice)
   Coproporphyrin I [cytoplasm] -> Coproporphyrin I [extracellular]

122. d-glycerate transporter (tr_gec)
   d-glycerate [extracellular] <-> d-glycerate [cytoplasm]

123. thiamin transporter (tr_thmec)
   thiamin [extracellular] -> thiamin [cytoplasm]

124. (r)-pantothenate transporter (tr_pntoec)
   (r)-pantothenate [extracellular] -> (r)-pantothenate [cytoplasm]

125. nicotinamide transporter (tr_nicdec)
   nicotinamide [extracellular] -> nicotinamide [cytoplasm]

126. pyridoxine transporter (tr_vb6ec)
   pyridoxine [extracellular] -> pyridoxine [cytoplasm]

127. Purine-cytosine permease (tr_gnec)
   guanine [extracellular] <-> guanine [cytoplasm]
   Genes: (MA-072-133) or (MA-101-188) or (MA-101-622) or (MA-139-95)

128. guanosine transporter (tr_gsnec)
   H+ [extracellular] + guanosine [extracellular] <-> H+ [cytoplasm] + guanosine [cytoplasm]

129. guanosine transporter (tr_gsnmc)
   H+ [mitochondrion] + guanosine [mitochondrion] <-> H+ [cytoplasm] + guanosine [cytoplasm]

130. glyoxylate transporter (tr_glxec)
   glyoxylate [extracellular] <-> glyoxylate [cytoplasm]

131. Uric acid-xanthine permease (tr_urateec)
   urate;uric acid [extracellular] -> urate;uric acid [cytoplasm]
   Genes: (MA-101-188) or (MA-297-449)

132. carboxylate transporter (tr_carboce)
   carboxylate [extracellular] <-> carboxylate [cytoplasm]

133. heme a transporter (tr_hemeace)
   heme a [cytoplasm] -> heme a [extracellular]

134. nitrile transporter (tr_nitece)
   nitrile [cytoplasm] <-> nitrile [extracellular]

135. acetaldehyde transporter (tr_acalce)
   acetaldehyde [cytoplasm] <-> acetaldehyde [extracellular]

136. 3-phospho-D-glycerate transporter (tr_3pgce)
   3-phospho-D-glycerate [extracellular] <-> 3-phospho-D-glycerate [cytoplasm]

137. Dextrin transporter (tr_dexce)
   Dextrin [extracellular] <-> Dextrin [cytoplasm]

138. L-Rhamnose transporter (tr_rhamosece)
   L-Rhamnose [extracellular] <-> L-Rhamnose [cytoplasm]

139. (S)-Lactaldehyde transporter (tr_ladhdece)
   (S)-Lactaldehyde [cytoplasm] <-> (S)-Lactaldehyde [extracellular]

140. Calcium transporter (tr_caec)
   calcium [extracellular] -> calcium [cytoplasm]
   Genes: (MA-073-351) or (MA-073-633) or (MA-297-301) or (MA-090-211) or (MA-297-301) or (MA-297-302)

141. Ca2+?ATPase (tr_ca/atp)
   adenosine 5'-triphosphate [cytoplasm] + H2O [cytoplasm] + calcium [cytoplasm] -> adenosine 5'-diphosphate [cytoplasm] + orthophosphate [cytoplasm] + calcium [extracellular]
   Genes: (MA-072-215) or (MA-073-487) or (MA-153-568) or (MA-210-63) or (MA-213-534) or (MA-334-21) or (MA-072-215) or (MA-210-63) or (MA-210-52) or (MA-213-534) or (MA-334-21) or (MA-055-24) or (MA-139-278) or (MA-326-71) or (MA-326-73) or (MA-189-221)